SynGO synapse annotation of Pik3c3
GO-CAM causal activity model. Organism: Mus musculus.
Rationale: "PI(3)P-containing endosomes were detected throughout neuronal somata and neurites including pre- and postsynaptic compartments immunopositive for the SV-associated protein Synapsin and postsynaptic Homer, respectively (Fig 1A and B). Further analysis by confocal microscopy imaging revealed similar levels of PI(3)P at excitatory synapses marked by the vesicular glutamate transporter 1 (vGLUT1) and at inhibitory synapses identified by the vesicular GABA transporter vGAT (Fig 1C and D). These data show that PI(3)P-containing endosomes are present at both excitatory and inhibitory synapses, consistent with their presumed roles in synapse physiology and neurotransmission." As a control, selective inhibition of VPS34 by the well-established specific small molecule inhibitor VPS34IN1 (Bago et al, 2014, PMID:25177796; Ketel et al, 2016, PMID:26760201) effectively reduced somatic and synaptic PI(3)P to nearly undetectable levels (Figure S1). note; endosomal localization of PI3P was inferred by authors; "In most cell types, endosomes are marked by high levels of phosphatidylinositol 3-phosphate [PI(3)P], a signaling lipid that is crucial for endosome function (Di Paolo & De Camilli, 2006, PMID:17035995; Balla, 2013, PMID:23899561; Raiborg et al, 2013, PMID:23289851).". Experimental description: M&M: "Mice used for all experiments (C57BL/6 strain) had a normal health and immune status and were regularly checked for standard pathogens." Immunocytochemistry of hippocampal neurons in culture For PI(3)P labeling, DIV12-16 neurons were fixed ... To block the antibody epitopes and to label PI(3)P, neurons were treated for 30 min with Buffer A containing 5% normal goat serum and 0.5 ug/ml of GFP-2XFYVE probe [purified from bacteria as previously described (Hammond et al, 2009)] PMID:19508231 antibody: VPS34 (rabbit monoclonal, used at 1:250 in WB), Cell Signaling, Cat# 4263, RRID:AB_2299765

Annotated activities:
1. activity of Pik3c3 [cell-based assay, confocal microscopy, over expression analysis, super-resolution microscopy: PMID 35318705]
   occurs in: postsynaptic endosome (part of GABA-ergic synapse (part of hippocampal formation)) [PMID 35318705]
2. activity of Pik3c3 [cell-based assay, confocal microscopy, over expression analysis, super-resolution microscopy: PMID 35318705]
   occurs in: postsynaptic endosome (part of glutamatergic synapse (part of hippocampal formation)) [PMID 35318705]

Gene products: Pik3c3